Pathway figure: Redox regulation of the insulin signalling pathway
Paper: Redox regulation of the insulin signalling pathway. Claudia Lennicke, et al. Redox Biol. 2021 Jun;42:101964. PMC8113030, F3
Candidate Homo sapiens genes, from OCR of the figure and alias matching: AKT2, PTEN, PDK1
Candidate Mus musculus genes, from OCR of the figure and alias matching: hs, Akt2, Pten, Pdk1

Caption: Models for H2O2-dependent regulation of the insulin signalling cascade. (a) The binding of insulin to the insulin receptor (IR) leads to IR auto-phosphorylation, which generates ADP. This ADP can act as a negative feedback inhibitor of IR kinase activity. Binding of insulin to the IR also results in the activation of NOX enzymes and the formation of localised H2O2, which oxidises two redox-sensitive cysteine residues (Cys1245 and Cys1308) in the IR kinase domain, that interferes with the inhibitory effect of ADP, thereby prolonging IR signalling activity. (b) Active IR stimulates PI3K, a kinase that phosphorylates PIP2 to PIP3. Enhanced PIP3 levels in the plasma membrane attract AKT and PDK1, bringing both enzymes in contact, and allowing PDK1 to phosphorylate AKT2 at Thr308. In parallel, mTORC2 phosphorylates AKT2 at Ser473, leading to full activation. This process is counteracted by phosphatases: PTEN dephosphorylates PIP3, whereas PTP1B dephosphorylates the IR and AKT2, thus terminating insulin signalling. Both phosphatases are susceptible to redox regulation and are inactive when oxidised. IR-mediated H2O2 leads to the formation of a disulphide between Cys77 and Cys124 in PTEN, whereas PTP1B undergoes sulfenamide formation and S-glutathionylation at Cys215. (c) AKT2 activity is also fine-tuned by redox mechanisms. Insulin-stimulated H2O2 generation leads to the formation of a disulphide located in the PH domain of AKT2 (Cys60-Cys77), which enhances its recruitment to the plasma membrane, and subsequent activation by phosphorylation. However, high levels of ROS lead to the formation of a second inhibitory disulphide (Cys297-Cys311) located in the kinase domain of AKT2, resulting in diminished activity.
